Relations of Homo sapiens XPNPEP3 in Comparative Toxicogenomics Database, through Pathway Commons
Pathway Commons computed the links between genes from records about chemicals. Many just mean that two genes share a chemical or a treatment in the cited papers.

XPNPEP3 has its expression controlled by NOG [PMID 27188386].
XPNPEP3 is affected by 4,4'-sulfonyldiphenol [PMID 31945527, 34186270]; Bisphenol B [PMID 34186270]; N(alpha)-methyl-L-tryptophan [PMID 22595364, 31054353]; Resveratrol [PMID 23557933]; Vincristine [PMID 23649840]; acrylamide [PMID 32763439]; aflatoxin B1 [PMID 27153756]; all-trans-retinoic acid [PMID 33167477]; aristolochic acid A [PMID 33212167]; benzo[a]pyrene [PMID 26238291, 32717239]; bisphenol A [PMID 33376534, 34186270]; bortezomib [PMID 20977926]; chloropicrin [PMID 26352163, 28476498]; dorsomorphin [PMID 27188386]; doxorubicin [PMID 29803840]; formaldehyde [PMID 27905399]; hydroquinone [PMID 31256213]; lead(0) [PMID 19921347]; mercury dibromide [PMID 27188386]; methylmercury chloride [PMID 28001369]; ozone [PMID 35430440]; p-chloromercuribenzoic acid [PMID 26272509, 27188386]; paracetamol [PMID 25704631]; phenylmercury acetate [PMID 26272509, 27188386]; potassium chromate [PMID 22714537].
XPNPEP3 is affected by quercetin [PMID 21632981]; sunitinib [PMID 31533062]; tert-butyl hydroperoxide [PMID 29432895]; valproic acid [PMID 23179753].